monacolin J acid methylbutanoate transferase
Rhea reaction RHEA:43064

Enzyme classification: EC 2.3.1.238, monacolin J acid methylbutanoate transferase
Equation: monacolin J carboxylate + (S)-2-methylbutanoyl-[2-methylbutanoate polyketide synthase] = lovastatin carboxylate + holo-[2-methylbutanoate polyketide synthase]
Left side:
- monacolin J carboxylate: CHEBI:79035; formula C19H29O5, charge -1; SMILES C[C@H]1C=C2C=C[C@H](C)[C@H](CC[C@@H](O)C[C@@H](O)CC(=O)[O-])[C@H]2[C@@H](O)C1
- (S)-2-methylbutanoyl-[2-methylbutanoate polyketide synthase]: GENERIC:10261; reactive part O-[S-2-methylbutenoylpantetheine-4'-phosphoryl]serine residue (CHEBI:82764)
Right side:
- lovastatin carboxylate [mevinolinate]: CHEBI:79038; formula C24H37O6, charge -1; SMILES CC[C@H](C)C(=O)O[C@H]1C[C@@H](C)C=C2C=C[C@H](C)[C@H](CC[C@@H](O)C[C@@H](O)CC(=O)[O-])[C@H]21
- holo-[2-methylbutanoate polyketide synthase]: GENERIC:10260; reactive part O-(pantetheine-4'-phosphoryl)-L-serine residue (CHEBI:64479)
Reaction SMILES (left to right): [H][C@@]12C(=C[C@H](C)C[C@@H]1O)/C=C\[C@H](C)[C@@H]2CC[C@@H](O)C[C@@H](O)CC(=O)[O-].*N[C@@H](COP(=O)([O-])OCC(C)(C)[C@@H](O)C(=O)NCCC(=O)NCCSC(=O)[C@@H](C)CC)C(*)=O>>[H][C@@]12C(=C[C@H](C)C[C@@H]1OC(=O)[C@@H](C)CC)/C=C\[C@H](C)[C@@H]2CC[C@@H](O)C[C@@H](O)CC(=O)[O-].*N[C@@H](COP(=O)([O-])OCC(C)(C)[C@@H](O)C(=O)NCCC(=O)NCCS)C(*)=O
Status: approved, chemically balanced.
Cross-references: MetaCyc RXN-15694; KEGG R11126

Enzymes curated in Swiss-Prot (3 proteins, 3 organisms):
- Aspergillus terreus: lovD, Monacolin J acid methylbutanoyltransferase (Q9Y7D1; experimental; PMID:18988191, PMID:19530726, PMID:19875080)
- Aspergillus terreus (strain NIH 2624 / FGSC A1156): ATEG_09964, Monacolin J acid methylbutanoyltransferase (Q0C8M0; experimental; PMID:18988191, PMID:19530726, PMID:19875080)
- Monascus pilosus (Red mold): mokF, Acyltransferase mokF (Q3S2U2; by similarity)

Literature: PMID:17113998, PMID:19530726, PMID:19875080, PMID:10334994, PMID:18988191
